Pathway figure: Schematic representation of the regulatory mechanism about PLOD2 was summarized
Paper: PLOD2 regulated by transcription factor FOXA1 promotes metastasis in NSCLC. Hongzhi Du, et al. Cell Death Dis. 2017 Oct;8(10):e3143. PMC5680920, Figure 8
Candidate Homo sapiens genes, from OCR of the figure and alias matching: TGFA, EGF, EGFR, FOXA1, PLOD2

Caption: The schematic representation of the regulatory mechanism about PLOD2 was summarized. (a) The schematic representation of the regulatory mechanism about PLOD2 was summarized based on this study. PLOD2 can be regulated by transcription factor FOXA1 via the phosphatidylinositol-3-kinase/AKT (PI3K/AKT) signaling pathway. Meanwhile, PLOD2 promotes NSCLC metastasis directly by enhancing migration and indirectly by inducing collagen reorganization. (b) The schematic representation of PLOD2 is summarized based on previous reports of the regulatory mechanism and this study. Previous reports showed that PLOD2 could be regulated by tumor growth factor-α (TGF-β) and hypoxia-inducible factor-1α (HIF-1α), whereas TGF-β and HIF-1α can also activate the PI3K/AKT signaling pathway. Therefore, it is suggested that PLOD2 may be a potential therapeutic target that can be regulated by several oncogenes via PI3K/AKT signaling pathway
